Relations of Homo sapiens ZNF385C in Comparative Toxicogenomics Database, through Pathway Commons
This database curates links between chemicals and genes. Its gene-to-gene pairs are inferred by rule, often only because both genes are linked to the same chemical, so the cited papers may not show a direct effect.

ZNF385C has its expression controlled by NOG [PMID 27188386]; TGFB1 [PMID 30165855].
ZNF385C is affected by 17beta-estradiol [PMID 30165855]; acrylamide [PMID 32763439]; aristolochic acid A [PMID 33212167]; atrazine [PMID 22378314]; cadmium atom [PMID 35301059]; carbamazepine [PMID 25979313]; cisplatin [PMID 27392435]; dorsomorphin [PMID 27188386]; lead(0) [PMID 28903495]; nickel atom [PMID 25583101]; phenylmercury acetate [PMID 26272509, 27188386]; tris(2-butoxyethyl) phosphate [PMID 29024780]; valproic acid [PMID 25979313, 28001369].